5-(tetradecyloxy)-2-furancarboxylic acid
Homo sapiens, Comparative Toxicogenomics Database, MeSH C014289

Effects on cell and tissue processes:
- 5-(tetradecyloxy)-2-furancarboxylic acid inhibits the reaction [cacalol results in increased apoptotic process], in Breast, Cell Line, Tumor (PMID 20665104)
- 5-(tetradecyloxy)-2-furancarboxylic acid inhibits the reaction [EGFR protein mutant form results in increased cell population proliferation], in Neuroglia, Cell Line, Tumor (PMID 19625624)
- 5-(tetradecyloxy)-2-furancarboxylic acid inhibits the reaction [toosendanin results in increased negative regulation of lipid biosynthetic process], in Liver, Cell Line, Tumor (PMID 38570025)
